PRKD1: innate immunity interactions
Curated in InnateDB. Organism: Homo sapiens.

- PPP1R14A physically interacts with PRKD1 (physical interaction). pull down, PMID 15003508; enzymatic study, PMID 15003508
- PRKD1 interacts with ADAP1 (physical association). pull down, PMID 12893243
- PRKD1 interacts with C1QBP (physical association). pull down, B cell, PMID 10831594; anti bait coimmunoprecipitation, embryonic kidney cell line, PMID 10831594; affinity chromatography technology, PMID 10831594
- PRKD1 interacts with TLR5 (physical association). anti tag coimmunoprecipitation, epithelial cell, embryonic kidney cell line, PMID 17442957
- PRKD1 interacts with YWHAZ (physical association). pull down, PMID 12893243
- Phosphorylation of HSPB1 by PRKD1 (phosphorylation reaction; PRKD1 as enzyme, HSPB1 as enzyme target). in-gel kinase assay, endothelial cell, umbilical vein endothelial cell line, PMID 18440775
- Phosphorylation of PPP1R14A by PRKD1 (phosphorylation reaction; PPP1R14A as enzyme target, PRKD1 as enzyme). protein kinase assay, PMID 15003508
- Phosphorylation of ADAP1 by PRKD1 (phosphorylation reaction; PRKD1 as enzyme, ADAP1 as enzyme target). protein kinase assay, PMID 12893243